Left side:
- L-threonyl-[protein]: GENERIC:11060; reactive part L-threonine residue (CHEBI:30013)
- UDP-N-acetyl-alpha-D-glucosamine [UDP-N-acetyl-α-D-glucosamine(2−)]: CHEBI:57705; formula C17H25N3O17P2, charge -2; SMILES CC(=O)N[C@H]1[C@@H](OP(=O)([O-])OP(=O)([O-])OC[C@H]2O[C@@H](n3ccc(=O)[nH]c3=O)[C@H](O)[C@@H]2O)O[C@H](CO)[C@@H](O)[C@@H]1O
Right side:
- 3-O-(N-acetyl-alpha-D-glucosaminyl)-L-threonyl-[protein]: GENERIC:16657; reactive part N-acetyl-alpha-D-glucosaminyl-L-threonyl residue (CHEBI:156086)
- UDP [UDP(3−)]: CHEBI:58223; formula C9H11N2O12P2, charge -3; SMILES O=c1ccn([C@@H]2O[C@H](COP(=O)([O-])OP(=O)([O-])[O-])[C@@H](O)[C@H]2O)c(=O)[nH]1
- H(+) [hydron]: CHEBI:15378; formula H, charge 1; SMILES [H+]
Reaction SMILES (left to right): *N[C@H](C(*)=O)[C@@H](C)O.CC(=O)N[C@H]1[C@@H](OP(=O)([O-])OP(=O)([O-])OC[C@H]2O[C@@H](N3C=CC(=O)NC3=O)[C@H](O)[C@@H]2O)O[C@H](CO)[C@@H](O)[C@@H]1O>>*N[C@H](C(*)=O)[C@@H](C)O[C@H]1O[C@H](CO)[C@@H](O)[C@H](O)[C@H]1NC(C)=O.O=C1C=CN([C@@H]2O[C@H](COP(=O)([O-])OP(=O)([O-])[O-])[C@@H](O)[C@H]2O)C(=O)N1.[H+]
Status: approved, chemically balanced.

Enzymes curated in Swiss-Prot (1 proteins, 1 organisms):
- Clostridium novyi: tcdA, Toxin A (Q46149; physiological direction left-to-right; experimental; PMID:16157585, PMID:8810274)

Literature: PMID:8810274, PMID:22665487, PMID:16157585

These participants make up RHEA:64688: L-threonyl-[protein] + UDP-N-acetyl-alpha-D-glucosamine = 3-O-(N-acetyl-alpha-D-glucosaminyl)-L-threonyl-[protein] + UDP + H(+)
